Pathway figure: Multidrug Resistance Protein (MRP) 4 Attenuates BenzoPyrene-Mediated DNA-adduct Formation in Human Bronchoalveolar H358 Cells
Paper: Multidrug Resistance Protein (MRP) 4 Attenuates Benzo[a]Pyrene-Mediated DNA-adduct Formation in Human Bronchoalveolar H358 Cells. Stacy L. Gelhaus, et al. Toxicol Lett. ;209(1):58-66. PMC3256298, F1

Caption: Metabolism of the proximate carcinogen (−)-B[a]P-7,8-dihydrodiol to the ultimate carcinogen (+)-anti-B[a]PDE by CYP1A1/1B1 and to B[a]P-7,8-catechol by aldo-keto reductases of the 1C family. (+)-anti-trans-B[a]PDE is able to enter the nucleus and form the DNA-adduct (+)-anti-trans-B[a]PDE-dGuo. Alternatively, (+)-anti-trans-B[a]PDE can be detoxified through GST-mediated GSH adduct formation. B[a]P-7,8-catechol can redox cycle to B[a]P-7,8-dione, which generates reactive oxygen species that can cause oxidative DNA damage.
